Data on one enzyme class from the literature (BRENDA)
Reaction: dihydrochelirubine + [reduced NADPH-hemoprotein reductase] + O2 = 12-hydroxydihydrochelirubine + [oxidized NADPH-hemoprotein reductase] + H2O

Natural substrates and products:
- dihydrochelirubine + [reduced NADPH-hemoprotein reductase] + O2 -> 12-hydroxydihydrochelirubine + [oxidized NADPH-hemoprotein reductase] + H2O (involved the penultimate step in the biosynthesis of macarpine, the most highly oxidized benzophenanthridine alkaloid found in nature); Thalictrum bulgaricum [Kammerer 1994]

Substrates and products:
- dihydrochelirubine + [reduced NADPH-hemoprotein reductase] + O2 -> 12-hydroxydihydrochelirubine + [oxidized NADPH-hemoprotein reductase] + H2O; Thalictrum bulgaricum [Kammerer 1994]

Cofactors:
- cytochrome P450 (dependent on); Thalictrum bulgaricum [Kammerer 1994]

Inhibitors (-):
- 2-Methyl-1,2-di(3-pyridyl)-1-propanone (i.e. methyrapone); Thalictrum bulgaricum [Kammerer 1994]
- 5-hydroxy-1,4-naphthoquinone (i.e. juglone); Thalictrum bulgaricum [Kammerer 1994]
- CO (inhibition in the dark, effect is partly reversible upon illumination); Thalictrum bulgaricum [Kammerer 1994]
- cytochrome c; Thalictrum bulgaricum [Kammerer 1994]
- ketoconazole; Thalictrum bulgaricum [Kammerer 1994]

Localisation:
- microsome (associated with); Thalictrum bulgaricum [Kammerer 1994]

Source tissue:
- cell culture (yeast-elicited cells); Thalictrum bulgaricum [Kammerer 1994]

pH optimum:
- 8.5; Thalictrum bulgaricum [Kammerer 1994]

Temperature optimum:
- 30 °C; Thalictrum bulgaricum [Kammerer 1994]

Enzyme: EC 1.14.14.101: dihydrochelirubine 12-monooxygenase.
Class: Oxidoreductases > Acting on paired donors, with incorporation or reduction of molecular oxygen > With reduced flavin or flavoprotein as one donor, and incorporation of one atom of oxygen into the other donor
Synonyms: Oxygenase, dihydrochelirubine 12-mono, Dihydrochelirubine 12-hydroxylase
KEGG pathways: Biosynthesis of secondary metabolites; Isoquinoline alkaloid biosynthesis
MetaCyc pathways: sanguinarine and macarpine biosynthesis
Protein:
- Thalictrum bulgaricum [Kammerer 1994]

References:
[Kammerer 1994] Kammerer, L.; De-Eknamkul, W.; Zenk, M.H. Enzymic 12-hydroxylation and 12-O-methylation of dihydrochelirubine in dihydromacarpine formation by Thalictrum bulgaricum (1994), Phytochemistry, 36, 1409-1416.